Ortholog: peptidylprolyl isomerase
KEGG ortholog K01802
EC: 5.2.1.8

Functional classification:
  KEGG Orthology (KO) > Not Included in Pathway or Brite > Unclassified: metabolism > Enzymes with EC numbers
  Enzymes > 5. Isomerases > 5.2  cis-trans-Isomerases > 5.2.1  cis-trans Isomerases (only sub-subclass identified to date) > 5.2.1.8  peptidylprolyl isomerase

Genes in model organisms:
  Drosophila melanogaster (fruit fly): Moca-cyp
  Caenorhabditis elegans (nematode): cyn-9, Y17G9B.4, cyn-7, cyn-3, cyn-2
  Saccharomyces cerevisiae (budding yeast): CPR4, CPR1, CPR3, CPR8
  Arabidopsis thaliana (thale cress): AT1G20810, ROC3, AT2G21130, CYP5, AT2G43560, AT3G22920, AT3G55520, AT3G55920, ROC2, ROC5, ROC1, PnsL4, AT5G05420, FKBP13, AT5G48570, ROC7, FKBP12
  Schizosaccharomyces pombe (fission yeast): ppi1
  Oryza sativa japonica (Japanese rice): 4327507, 4328090, 4328121, 4330746, 4330800, 4339000, 4341766, 4342020, 4342022, 4346192, 4347920, 4348134
  Pseudomonas aeruginosa PAO1: PA0699, PA3717
  Synechocystis sp. PCC 6803: cyp

Cross-references:
  GO: 0003755

References:
  Page AP. Cyclophilin and protein disulfide isomerase genes are co-transcribed in a functionally related manner in Caenorhabditis elegans. DNA Cell Biol 16:1335-43 (1997) PMID:9407005
  Stamnes MA et al. The cyclophilin homolog ninaA is a tissue-specific integral membrane protein required for the proper synthesis of a subset of Drosophila rhodopsins. Cell 65:219-27 (1991) PMID:1707759
  Jordens J et al. The protein phosphatase 2A phosphatase activator is a novel peptidyl-prolyl cis/trans-isomerase. J Biol Chem 281:6349-57 (2006) doi:10.1074/jbc.M507760200
